Dnaaf6rt (MGI:MGI:1921958)
Organism: Mus musculus
Type: Gene Ontology causal activity model

Annotated activities:
- Dnaaf6rt acts causally upstream of or within axonemal dynein complex assembly (occurs in spermatid) [mutant phenotype: PMID 24421334]
- Dnaaf6rt acts causally upstream of or within flagellated sperm motility [mutant phenotype: PMID 24421334]
- Dnaaf6rt acts causally upstream of or within axonemal dynein complex assembly (occurs in spermatocyte) [mutant phenotype: PMID 24421334]
- Dnaaf6rt has protein binding; input Dnai2; occurs in testis [physical interaction: PMID 24421334]
- Dnaaf6rt has protein-folding chaperone binding [direct assay: PMID 24421334]
Other statements:
- Dnaaf6rt (located in cytoplasm (part of spermatid)) [direct assay: PMID 24421334]
- Dnaaf6rt (located in cytoplasm (part of spermatocyte)) [direct assay: PMID 24421334]